Pathway figure: Mechanisms by which naringin (Nar) can prevent acetaminophen (APAP)-induced hepatocyte damage
Paper: Naringin regulates mitochondrial dynamics to protect against acetaminophen-induced hepatotoxicity by activating the AMPK/Nrf2 signaling pathway in vitro . Qiao Wu, et al. Braz J Med Biol Res. 2022;55:e12040. PMC9578698, F7
